MNXR111224: reaction in the MetaNetX namespace

Reaction: UDP + G10818 = G00015 + UDP-N-acetyl-D-glucosamine
Not balanced or not checked.
Compounds:
- UDP (MNXM1102130; keggG:G10619)
- G10818 (MNXM9305; keggG:G10818)
- G00015 (MNXM4136; keggG:G00015)
- UDP-N-acetyl-D-glucosamine (MNXM736712; keggG:G10610)
EC numbers: 2.4.1.-

The same reaction in each source database:
- KEGG R07622: UDP-N-acetyl-D-glucosamine + G00015 <=> UDP + G10818
